Pathway figure: Proposed mechanisms of ROS-dependent CO-mediated survival pathway in brain endothelial cells stimulated by TNFA
Paper: Nox4 NADPH oxidase-derived reactive oxygen species, via endogenous carbon monoxide, promote survival of brain endothelial cells during TNF-α-induced apoptosis. Shyamali Basuroy, et al. Am J Physiol Cell Physiol. 2011 Feb;300(2):C256-C265. PMC3043629, Fig. 11
Automatic matches of the figure's words to Homo sapiens gene names (unchecked): CASP4, CASP3, CASP5, CASP1, CASP2, MAPK3, TNF, AKT1, MAPK1, CASP14, CASP9, CASP6, AKT2, NOX4, CASP7, CASP8, CASP10, CASP12, AKT3

Caption: Proposed mechanisms of ROS-dependent CO-mediated survival pathway in brain endothelial cells stimulated by TNF-α. TNF-α activates Nox4 resulting in ROS-mediated cell death by apoptosis. Simultaneously, TNF-α initiates ROS-mediated survival pathways that attenuate oxidative stress: 1) PKB/Akt signaling negatively regulates Nox4 activity; 2) Nox4-derived ROS activate constitutive HO-2 and increase endogenous CO production, 3) CO inhibits Nox4 and reduces oxidative stress; 4) Akt, ERK1/2, and p38 MAPK linked to the Nox4 inhibition by CO. The key element of the ROS-dependent CO-mediated cytoprotection against TNF-α-induced apoptosis involves the CO inhibition of Nox4 that requires an Akt-dependent suppression of ERK1/2 and p38 MAPK.
